EMG1 (Homo sapiens): relations recorded in HumanCyc
These relations were computed from reaction records, so a cited paper may support only one of the underlying steps.

EMG1 catalyses a step that follows the step catalysed by MAT1A [PMID 9175157]; MAT2A [PMID 9175157]; MAT2B [PMID 9175157].
EMG1 catalyses a step that precedes the step catalysed by AHCY [PMID 18769049]; AHCYL1; AHCYL2.